Regulator: BCL10 (BCL10 immune signaling adaptor)
Species: Homo sapiens
Database: CollecTRI2
Regulator class: transcription cofactor
Content: signed links from curated resources and from text mining of abstracts (ExTRI2); counts in brackets are statements of an increase or a decrease

Activated targets (42):
- AKT1 (AKT serine/threonine kinase 1): ExTRI2; PMID 25784556
- BCL2L1 (BCL2 like 1): ExTRI2; PMID 23087406
- BIRC3 (baculoviral IAP repeat containing 3): ExTRI2; PMID 21954216
- CASP9 (caspase 9): ExTRI2; PMID 10187815
- CCL2 (C-C motif chemokine ligand 2): ExTRI2 (2 up, 0 down); PMID 24958727, 29515217
- CCL20 (C-C motif chemokine ligand 20): ExTRI2; PMID 30386326
- CCND1 (cyclin D1): ExTRI2; PMID 22564715
- CLEC4E (C-type lectin domain family 4 member E): ExTRI2 (2 up, 0 down); PMID 25202022
- CSF2 (colony stimulating factor 2): ExTRI2; PMID 17785812
- CTLA4 (cytotoxic T-lymphocyte associated protein 4): ExTRI2; PMID 38223327
- CXCL8 (C-X-C motif chemokine ligand 8): ExTRI2 (14 up, 0 down); PMID 17095757, 17540779, 18452717, 19714753, 28163398, 30386326, 22579587
- FGF2 (fibroblast growth factor 2): ExTRI2 (2 up, 0 down); PMID 29515217
- FGF4 (fibroblast growth factor 4): ExTRI2; PMID 31658764
- FOXP3 (forkhead box P3): ExTRI2 (2 up, 0 down); PMID 38223327, 19701891
- ICOS (inducible T cell costimulator): ExTRI2; PMID 38223327
- IFNG (interferon gamma): ExTRI2; PMID 17785812
- IGKV1-27 (immunoglobulin kappa variable 1-27): ExTRI2; PMID 23677497
- IKBKB (inhibitor of nuclear factor kappa B kinase subunit beta): ExTRI2; PMID 22564715
- IL10 (interleukin 10): ExTRI2; PMID 38223327
- IL1B (interleukin 1 beta): ExTRI2; PMID 22267217
- IL23A (interleukin 23 subunit alpha): ExTRI2; PMID 21283787
- IL6 (interleukin 6): ExTRI2 (2 up, 0 down); PMID 24958727, 17095601
- KDR (kinase insert domain receptor): ExTRI2; PMID 19112107
- MALT1 (MALT1 paracaspase): ExTRI2 (7 up, 1 down); PMID 14614861, 14576442, 30515170, 26767426, 30336982, 31138793, 34753803, 22658522 and 1 more
- MAP3K14 (mitogen-activated protein kinase kinase kinase 14): ExTRI2; PMID 19897484
- MAP3K7 (mitogen-activated protein kinase kinase kinase 7): ExTRI2; PMID 23393199
- MAPK14 (mitogen-activated protein kinase 14): ExTRI2 (2 up, 0 down); PMID 30206119, 32683230
- MAPK8 (mitogen-activated protein kinase 8): ExTRI2; PMID 23393199
- MAPK9 (mitogen-activated protein kinase 9): ExTRI2; PMID 17189706
- MMP9 (matrix metallopeptidase 9): ExTRI2; PMID 31658764
- NFKB1 (nuclear factor kappa B subunit 1): ExTRI2, SIGNOR (3 up, 0 down); PMID 14695475, 22874554
- NFKB2 (nuclear factor kappa B subunit 2): ExTRI2; PMID 23087406
- NFKBIA (NFKB inhibitor alpha): ExTRI2 (2 up, 0 down); PMID 17540779, 18452717
- NPHS1 (NPHS1 adhesion molecule, nephrin): ExTRI2; PMID 31241148
- NPPA (natriuretic peptide A): ExTRI2 (2 up, 0 down); PMID 32683230, 28158919
- PLAU (plasminogen activator, urokinase): ExTRI2; PMID 17724468
- REL (REL proto-oncogene, NF-kB subunit): ExTRI2; PMID 17660823
- RELA (RELA proto-oncogene, NF-kB subunit): ExTRI2 (3 up, 0 down); PMID 17660823, 22874554, 24681956
- TGFB1 (transforming growth factor beta 1): ExTRI2; PMID 38223327
- TLR4 (toll like receptor 4): ExTRI2; PMID 32008135
- TNFAIP3 (TNF alpha induced protein 3): ExTRI2; PMID 23677497
- VEGFA (vascular endothelial growth factor A): ExTRI2 (4 up, 0 down); PMID 29515217, 19112107

Repressed targets (10):
- CASP8 (caspase 8): ExTRI2 (1 up, 1 down); PMID 16920630, 21954216
- CDKN1A (cyclin dependent kinase inhibitor 1A): ExTRI2; PMID 34412631
- LCN2 (lipocalin 2): ExTRI2 (0 up, 2 down); PMID 31241148
- S100P (S100 calcium binding protein P): ExTRI2 (2 up, 1 down); PMID 24681956
- TBX21 (T-box transcription factor 21): ExTRI2; PMID 31595055
- DCTN6 (dynactin subunit 6): ExTRI2; PMID 34412631
- HIF1A (hypoxia inducible factor 1 subunit alpha): ExTRI2; PMID 31595055
- IL2 (interleukin 2): ExTRI2 (1 up, 2 down); PMID 16818229, 19701891, 17213322
- TNF (tumor necrosis factor): ExTRI2 (1 up, 1 down); PMID 16818229, 16647297
- HAVCR1 (hepatitis A virus cellular receptor 1): ExTRI2; PMID 31241148

Targets with no sign in the literature, given a positive sign by the database's default rules (1):
- SLC6A8 (solute carrier family 6 member 8): ExTRI2; PMID 37089447
